MNXR112024: R08479

Reaction: 2 S-adenosyl-L-homocysteine + psilocin = 2 S-adenosyl-L-methionine + tryptamine
Not balanced or not checked.
Compounds:
- S-adenosyl-L-homocysteine (MNXM1102167; chebi:57856), C14H20N6O5S, charge 0, SMILES NC1=NC=NC2=C1N=CN2[C@@H]1O[C@H](CSCC[C@H]([NH3+])C(=O)[O-])[C@@H](O)[C@H]1O
- psilocin (MNXM7717; chebi:193059), C12H17N2O, charge 1, SMILES C[NH+](C)CCC1=CNC2=C1C(O)=CC=C2
- S-adenosyl-L-methionine (MNXM1363767; chebi:59789), C15H23N6O5S, charge 1, SMILES C[S+](CC[C@H]([NH3+])C(=O)[O-])C[C@H]1O[C@@H](N2C=NC3=C2N=CN=C3N)[C@H](O)[C@@H]1O
- tryptamine (MNXM806; chebi:57887), C10H13N2, charge 1, SMILES [NH3+]CCC1=CNC2=CC=CC=C12

The same reaction in each source database:
- ModelSEED rxn12124 (R08479): 2 S-Adenosyl-L-methionine + Tryptamine = 2 S-Adenosyl-homocysteine + Psilocin
